Aromatic-L-amino-acid decarboxylase (gene DDC, UniProt P20711, HMDBP00278, locus 7p12.2); also called AADC, DDC, DOPA decarboxylase

Organism: Homo sapiens
Type: enzyme
EC: 4.1.1.28
General function: Involved in carboxy-lyase activity
Specific function: Catalyzes the decarboxylation of L-3,4-dihydroxyphenylalanine (DOPA) to dopamine, L-5-hydroxytryptophan to serotonin and L-tryptophan to tryptamine.
Domains: Pyridoxal_deC (PF00282)

Reactions
reaction R00685 (experimental data)
reaction R00699 (experimental data)
reaction R00736 (experimental data)
reaction R01167 (experimental data)
reaction R02080 (experimental data)
reaction R02701 (experimental data)
5-Hydroxykynurenamine + Carbon dioxide = 5-Hydroxykynurenine (experimental data; R04909)

Pathways
Alcoholism (map05034); Alkaptonuria (SMP00169); Amphetamine addiction (map05031); Aromatic L-Aminoacid Decarboxylase Deficiency (SMP00170); Cocaine addiction (map05030); Disulfiram Action Pathway (SMP00429); Dopamine beta-hydroxylase deficiency (SMP00498); dopamine biosynthesis; Dopaminergic synapse (map04728); Hawkinsinuria (SMP00190); Histidine metabolism (map00340); Monoamine oxidase-a deficiency (MAO-A) (SMP00533); Phenylalanine metabolism (map00360); Serotonergic synapse (map04726); Tryptophan metabolism (map00380); Tryptophan metabolism (map00380); Tyrosine hydroxylase deficiency (SMP00497); Tyrosine metabolism (map00350); Tyrosine metabolism (map00350); Tyrosine metabolism (map00350); Tyrosinemia Type I (SMP00218); Tyrosinemia, transient, of the newborn (SMP00494)

Associated metabolites
L-Histidine; Histamine; L-Phenylalanine; Oleamide; Hydroxykynurenine; 5-Hydroxykynurenamine; 5-Hydroxy-L-tryptophan; Serotonin; L-Tryptophan (PMID 1369709); Tryptamine; Dopamine; L-Dopa (PMID 13869404); Pyridoxal 5'-phosphate; DL-Dopa; Carbon dioxide; Carbidopa (PMID 11752352, 10934669, 11709201, 12885750, 16184369, 17241115, 11106255); Cycloserine (PMID 13885421); Flupenthixol (PMID 7913379); Amantadine (PMID 9710269, 9871440); Droxidopa (PMID 17214596, 7834959); 1-Phenylethylamine; Phenylethylamine; L-Tyrosine; Tyramine; 5-Hydroxykynurenine

Gene Ontology
Biological process: cellular amino acid metabolic process; cellular response to drug; circadian rhythm; indolalkylamine biosynthetic process; cellular response to growth factor stimulus; isoquinoline alkaloid metabolic process; catecholamine biosynthetic process; cellular response to alkaloid; dopamine biosynthetic process; multicellular organismal aging; phytoalexin metabolic process; response to pyrethroid; serotonin biosynthetic process; synaptic vesicle amine transport
Cellular component: cytosol; axon; neuronal cell body; synaptic vesicle
Function: binding; catalytic activity; lyase activity; carbon-carbon lyase activity; carboxy-lyase activity; cofactor binding; pyridoxal phosphate binding
Molecular function: pyridoxal phosphate binding; amino acid binding; aromatic-L-amino-acid decarboxylase activity
Process: metabolic process; cellular metabolic process; organic acid metabolic process; oxoacid metabolic process; carboxylic acid metabolic process; physiological process; metabolism; cellular amino acid and derivative metabolic process; cellular metabolism; amino acid and derivative metabolism; amino acid metabolism

References
PMID 15489334, PMID 12853948, PMID 10391209, PMID 2590185, PMID 1612608, PMID 1540578, PMID 8510497, PMID 1395716, PMID 14991824, PMID 15079002